2,4-Diamino-6-hydroxylaminotoluene (cpd15105) in ModelSEED biochemistry

formula C7H11N3O, charge 0, mass 153.0; SMILES Cc1c(N)cc(N)cc1NO; InChIKey DAAYGLKRMDTNSS-UHFFFAOYSA-N

KEGG C16399

Formed in:
- 2,4-Diamino-6-nitrotoluene <=> 2,4-Diamino-6-hydroxylaminotoluene (rxn07824, EC 1.12.99.6, 1.2.7.1)
- 2,4,6-Triaminotoluene => 2,4-Diamino-6-hydroxylaminotoluene (rxn07825, EC 1.8.99.3)